DPEP2 (Homo sapiens): relations recorded in HumanCyc
The pairs below are inferred automatically from reactions and complexes. Any citations are for those, not for the pair itself.

DPEP2 catalyses a step that precedes the step catalysed by ALAS1 [PMID 2095458, 12738806]; ALAS2 [PMID 2095458, 12738806]; BAAT [PMID 12738806]; GARS1 [PMID 12738806]; GART [PMID 2183217, 12738806]; GATM [PMID 3800397, 12738806]; GCAT [PMID 12738806]; GLYAT [PMID 12738806]; GLYATL1 [PMID 12738806]; GLYATL2 [PMID 12738806]; GNMT [PMID 12738806]; GSS [PMID 447639, 7646467, 12738806]; SHMT1 [PMID 8505317, 12738806]; SHMT2 [PMID 8999870, 12738806]; SLC32A1 [PMID 12738806].